Pathway figure: Eukaryotic Phospholipid Synthesis and Editing.G3P produced by GPDH is converted to PA by sequential acylation reactions regulated by GPAT and LPAAT
Paper: Acyl-Lipid Metabolism. Yonghua Li-Beisson, et al. Arabidopsis Book. 2013;11:e0161. PMC3563272, Figure 4
Automatic matches of the figure's words to Homo sapiens gene names (unchecked): ACY1, PC, INS, PSD, PGP

Caption: Eukaryotic Phospholipid Synthesis and Editing.G3P produced by GPDH is converted to PA by sequential acylation reactions regulated by GPAT and LPAAT. PA is converted to CDP-DAG, from which Pl is produced by PIS. Alternatively, the PA is hydrolyzed to DAG by PP. DAGs are combined with CDP-choline and CDP-ethanolamine to produce PC and PE, respectively; the enzyme responsible for these reactions (AAPTs) may have dual substrate specificity. Phosphoethanolamine produced by EK is an important intermediate for PE and PC biosyntheses. Cytosolic CKs also provide phosphocholine for PC biosynthesis from free choline, which may be recovered from PC by PLDs or derived from other tissues by phloem translocation. Phosphoethanlamine is converted to PE via CDP-ethanolamine, whereas the same substrate is methylated to phosphocholine by PEAMT and then converted to PC via CDP-choline. PE is a substrate for PS biosynthesis by BE-PSS, whereas PS is converted to PE by PSD. PC is the major substrate for desaturation and acyl editing. Acyl editing involves a dynamic exchange of fatty acids predominatly between the sn-2 (but also sn-1 ) position of PC and acyl-CoA pools, which may be regulated by PLA2 and LPCAT. PLMT catalyzes a putative pathway to PC via methylation of methyl-PE. In addition to the above pathways, the conversion of PGP to PG by PGP phosphatase (PGPP) is not shown.Abbreviations: AAPT, aminoalchoholphosphotransferase; BE-PSS, base-exchange-type phosphatydylserine synthase; CCT, CTP:phosphorylcholine cytidylyltransferase; CDP-DAGS, CDP-diacylglycerol synthetase; CK, choline kinase; DAG, diacylglycerol; DAG-CPT, CDP-choline:diacylglycerol cholinephosphotransferase; DAG-EPT, CDP-ethanolamine:diacylglycerol cholinephosphotransferase; DHAP: dihydroxyacetone phosphate; EK, ethanolamine kinase; FAD2, oleate desaturase; FAD3, linoleate desaturase; G3P, glycerol 3-phosphate; GIc 6-P, glucose 6-phosphate; GPAT, glycerol-3-phosphate acyltransferase; GPDH, glycerol-phosphate dehydrogenase; lno 3-P, inositol 3-phosphate; LACS, long chain acyl-CoA synthetase; LPA, lysophosphatidic acid; LPAAT, lysophosphatidic acid acyltransferase; LPC, lysophosphatidylcholine; LPCAT: lysophosphatidylcholine acyltransferase; LPL, lysophospholipid; lysophospholipid acyltransferase; MIPS, myo-inositol-3-phosphate synthase; PA, phasphatidic acid; PC, phosphatidylcholine; PE, phosphatidylethanolamine; PEAMT, phosphoethanolamine N-methyltransferase; PECT, CTP:phosphorylethanolamine cytidyltransferase; PG, phosphatidylglycerol; PGP, phosphatidyglycerophosphate; PGPS, phosphatidylglycerophosphate synthase; Pl, phosphatidylinositol; PIS, phosphatidylinositol synthase; PLA2, PLMT, N-methylphospholipid methyltransferase; phospholipase A2 (Cytosolic); PLD, phospholipase D; PP, phosphatidate phosphatase; PS, phosphatidylserine; PSD, phosphatidylserine decarboxylase.For additional details on genes involved in these reactions, please see http://aralip.plantbiology.msu.edu/pathways/eukaryotic_phospholipid_synthesis_editing
